Text mining of the figure suggests these Homo sapiens genes: PPOX, CIT

Caption: Reaction scheme for the biosynthetic pathway towards 1 and 2 as described in this work. Catalytic mechanisms of Mcl17, Mcl22, and Mcl23 are discussed in the text (see also ). Details of the Mcl24-mediated reactions are reported in Diethelm et al.[] DMAPP = dimethylallyl diphosphate, GPP = geranyl diphosphate.
Paper: One-pot Enzymatic Synthesis of Merochlorin A and B. Robin Teufel, et al. Angew Chem Int Ed Engl. ;53(41):11019-11022. PMC4229033, Scheme 1
Pathway figure: Reaction scheme for the biosynthetic pathway towards 1 and 2 as described in this work
